CD8+ T-cell metabolism in COVID-19
Immunometabolism at the cornerstone of inflammaging, immunosenescence, and autoimmunity in COVID-19. Loukman Omarjee, et al. Aging (Albany NY). 2020 Dec 31;12(24):26263-26278. PMC7803547, F2

CD8+ T-cell metabolism in COVID-19. (A) In comorbidity-free patients developing asymptomatic/mild symptomatic forms of COVID-19, cytotoxic immune response mediated by effector CD8+ T-cells results in eradication of virus and patient recovery. Normal antigen levels in antigen-presenting cells and cytokine levels (interleukin IL-2 released by helper CD4+ T-cells) stimulate TCRs and co-receptors such as CD28, thus enhancing mTOR signaling via PI3K and protein kinase B that increases glycolysis. Cells shift from OXPHOS/FAO to glycolytic-based metabolism, whereby anabolic processes activate effector cells to clear infection. This includes production of cytotoxic factors (type 1 Interferon, granzyme, perforin) and enhanced proliferation. Massive increase in glycolysis results in production of ATP (less than OXPHOS but sufficient to inhibit AMPK, preventing mTOR pathway blockade. ROS production activates Nrf2, reducing inflammation and apoptosis by inhibiting NF-κB and pro-inflammatory cytokine production. (B) Aging and age-related disorders cause CD8+ T-cell senescence in severe COVID-19. Excess antigens upregulate inhibitory receptors (programmed death-1: PD-1) that block TCR activation, thus reducing signaling required for glycolytic metabolic phenotype itself crucial to proper effector functioning. Malfunction is compounded by upregulation of PD-1 expression-enhancing transcription factors, reduction in helper cell survival and proliferation signaling (IL-2), and increase in inhibitory signals. Senescent CD8+ T cells secrete SASP, paracrinely amplifying production of inflammatory cytokines and triggering cytokine storm. Massive decrease in glycolysis causes fall in ATP production and fails to sufficiently inhibit AMPK which then partially inhibits mTOR pathway. Substantial ROS production activates Nrf2 but fails to inhibit NF-κB pathway and pro-inflammatory cytokine production. These events combined make cells malfunction metabolically, inhibit cytotoxic function and exhaust the phenotype.

Possible Homo sapiens genes, matched automatically to the figure's text: APC, CD80, CD28, KEAP1, MTOR, IL1B
Possible Mus musculus genes, matched automatically to the figure's text: Apc, Cd80, 106821731, Cd28, Keap1, Pd, Os, ag, Mtor
